# diminazene
Type: synthetic organic

Targets:
1. ASIC1 [ASIC1] (channel blocker; pIC50 6.5; human; ASIC1a & ASIC1b; PMID 29134638, 29782492, 29025967)
2. ASIC2 [ASIC2] (channel blocker; pIC50 6.1; human; PMID 29134638)
3. ASIC3 [ASIC3] (channel blocker; pIC50 6.5; human; PMID 29134638)